MNXR163386: ribonucleoside-5'-triphosphate:formate 2'-oxidoreductase

Reaction: CO2 (MNXM13) + a 2'-deoxyribonucleoside 5'-triphosphate (MNXM96330) + H2O (WATER) = formate (MNXM39) + Ribonucleoside triphosphate (MNXM729017)
Not balanced or not checked.
EC numbers: 1.1.98.6 (ribonucleoside-triphosphate reductase (formate))

The same reaction in each source database:
- KEGG R11592 (ribonucleoside-5'-triphosphate:formate 2'-oxidoreductase): Ribonucleoside triphosphate + Formate <=> Deoxynucleoside triphosphate + CO2 + H2O
